Cpt1c (MGI:MGI:2446526)
GO-CAM causal activity model. Organism: Mus musculus.

Other statements:
- Cpt1c (located in mitochondrion) [high throughput direct assay: PMID 18614015]
- Cpt1c (part of AMPA glutamate receptor complex) [direct assay: PMID 22632720]